MNXR193565: reaction in the MetaNetX namespace

Reaction: UDP + alpha-D-GalNAc-(1->3)-[beta-D-GlcNAc-(1->2)]-beta-D-Man-(1->4)-beta-D-Glc-(1->3)-alpha-D-GalNAc-PP-Und + H(+) = UDP-N-acetyl-alpha-D-glucosamine + alpha-D-GalNAc-(1->3)-beta-D-Man-(1->4)-beta-D-Glc-(1->3)-alpha-D-GalNAc-PP-Und
Mass and charge balanced.
Compounds:
- UDP (MNXM1102128; chebi:58223), C9H11N2O12P2, charge -3, SMILES O=C1C=CN([C@@H]2O[C@H](COP(=O)([O-])OP(=O)([O-])[O-])[C@@H](O)[C@H]2O)C(=O)N1
- alpha-D-GalNAc-(1->3)-[beta-D-GlcNAc-(1->2)]-beta-D-Man-(1->4)-beta-D-Glc-(1->3)-alpha-D-GalNAc-PP-Und (MNXM1132643; metacycM:CPD-23926), C91H149N3O32P2, charge -2, SMILES CC(=O)N[C@H]1[C@@H](O[C@H]2[C@H](O)[C@@H](CO)O[C@@H](O[C@H]3[C@H](O)[C@@H](O)[C@H](O[C@H]4[C@@H](O)[C@@H](CO)O[C@H](OP(=O)([O-])OP(=O)([O-])OC/C=C(/C)CC/C=C(/C)CC/C=C(/C)CC/C=C(/C)CC/C=C(/C)CC/C=C(/C)CC/C=C(/C)CC/C=C(/C)CC/C=C(\C)CC/C=C(\C)CCC=C(C)C)[C@@H]4NC(C)=O)O[C@@H]3CO)[C@H]2O[C@@H]2O[C@H](CO)[C@@H](O)[C@H](O)[C@H]2NC(C)=O)O[C@H](CO)[C@H](O)[C@@H]1O
- H(+) (MNXM1; mnx:PROTON), H, charge 1, SMILES [H+]
- UDP-N-acetyl-alpha-D-glucosamine (MNXM1104529; chebi:57705), C17H25N3O17P2, charge -2, SMILES CC(=O)N[C@H]1[C@@H](OP(=O)([O-])OP(=O)([O-])OC[C@H]2O[C@@H](N3C=CC(=O)NC3=O)[C@H](O)[C@@H]2O)O[C@H](CO)[C@@H](O)[C@@H]1O
- alpha-D-GalNAc-(1->3)-beta-D-Man-(1->4)-beta-D-Glc-(1->3)-alpha-D-GalNAc-PP-Und (MNXM1132642; metacycM:CPD-23925), C83H136N2O27P2, charge -2, SMILES CC(=O)N[C@H]1[C@@H](O[C@@H]2[C@H](O)[C@H](O[C@H]3[C@H](O)[C@@H](O)[C@H](O[C@H]4[C@@H](O)[C@@H](CO)O[C@H](OP(=O)([O-])OP(=O)([O-])OC/C=C(/C)CC/C=C(/C)CC/C=C(/C)CC/C=C(/C)CC/C=C(/C)CC/C=C(/C)CC/C=C(/C)CC/C=C(/C)CC/C=C(\C)CC/C=C(\C)CCC=C(C)C)[C@@H]4NC(C)=O)O[C@@H]3CO)O[C@H](CO)[C@H]2O)O[C@H](CO)[C@H](O)[C@@H]1O
EC numbers: 2.4.1

The same reaction in each source database:
- MetaCyc RXN-21959: UDP-N-acetyl-alpha-D-glucosamine + alpha-D-GalNAc-(1->3)-beta-D-Man-(1->4)-beta-D-Glc-(1->3)-alpha-D-GalNAc-PP-Und => UDP + alpha-D-GalNAc-(1->3)-[beta-D-GlcNAc-(1->2)]-beta-D-Man-(1->4)-beta-D-Glc-(1->3)-alpha-D-GalNAc-PP-Und + H+
